Organism: Mycobacterium bovis (strain BCG / Pasteur 1173P2)

Member: 1,4-alpha-glucan branching enzyme GlgB, gene glgB (BCG_1388c), UniProt A1KIB6, EC 2.4.1.18
  Transfers a segment of a (1->4)-alpha-D-glucan chain to a primary hydroxy group in a similar glucan chain.
  Evidence for the pathway: by sequence model
Member: Glucose-1-phosphate adenylyltransferase, gene glgC (BCG_1273), UniProt A1KI01, EC 2.7.7.27
  alpha-D-glucose 1-phosphate + ATP + H(+) = ADP-alpha-D-glucose + diphosphate [RHEA:12120]
  Function: Involved in the biosynthesis of ADP-glucose, a building block, required in the biosynthesis of maltose-1-phosphate (M1P) and in the elongation reactions to produce linear alpha-1,4-glucans. Catalyzes the reaction between ATP and alpha-D-glucose 1-phosphate (G1P) to produce pyrophosphate and ADP-Glc.
  Evidence for the pathway: by sequence model
Member: Maltokinase, gene mak (BCG_0161), UniProt A1KEU8, EC 2.7.1.175
  D-maltose + ATP = alpha-maltose 1-phosphate + ADP + H(+) [RHEA:31915]

Pathway: glycogen biosynthesis (glycan biosynthesis) in Mycobacterium bovis (strain BCG / Pasteur 1173P2).
